Reaction: dTDP-3,4-dioxo-2,6-dideoxy-D-glucose <=> dTDP-3-oxo-2,6-dideoxy-D-glucose
KEGG reaction R08927

## Equation
dTDP-3,4-dioxo-2,6-dideoxy-D-glucose <=> dTDP-3-oxo-2,6-dideoxy-D-glucose

## Compounds
dTDP-3,4-dioxo-2,6-dideoxy-D-glucose (C06620, C16H22N2O14P2)
dTDP-3-oxo-2,6-dideoxy-D-glucose (C18029, C16H24N2O14P2)

## Substrate-product pairs
dTDP-3,4-dioxo-2,6-dideoxy-D-glucose / dTDP-3-oxo-2,6-dideoxy-D-glucose (RC02328)

## Pathways
Polyketide sugar unit biosynthesis (map00523)
Metabolic pathways (map01100)
Biosynthesis of secondary metabolites (map01110)
Biosynthesis of nucleotide sugars (map01250)

## Modules
dTDP-D-angolosamine biosynthesis (M00803)

## Orthologs
dTDP-4-keto-6-deoxyhexose reductase (ang14, K19859)

## Comment
Ang-orf14
incomplete reaction
